A biosynthetic gene cluster
Organism: Trichoderma guizhouense (NCBI taxon 1491466)
Biosynthetic class: PKS
Locus: LVVK01000021.1, positions 688390-727863
Annotation: completeness unknown, quality questionable.

Genes, in cluster order
- A0O28_0102260 (OPB37942.1; 486 aa, - strand): hypothetical protein. predicted role: biosynthetic, additional
- A0O28_0102270 (OPB37943.1; 155 aa, - strand): hypothetical protein
- A0O28_0102280 (OPB37944.1; 2666 aa, + strand): putative polyketide synthase. predicted role: biosynthetic; domain order PKS_KS(Iterative-KS) - PKS_AT - PKS_DH - cMT - PKS_ER - PKS_KR - PKS_PP
- A0O28_0102290 (OPB37945.1; 608 aa, - strand): hypothetical protein
- A0O28_0102300 (OPB37946.1; 352 aa, + strand): hypothetical protein. predicted role: biosynthetic, additional; domain order PKS_ER
- A0O28_0102310 (OPB37947.1; 571 aa, - strand): MFS efflux pump. predicted role: transport
- A0O28_0102320 (OPB37948.1; 752 aa, - strand): Zn2Cys6 transcription factor
- A0O28_0102330 (OPB37949.1; 443 aa, - strand): salicylate hydroxylase. predicted role: biosynthetic, additional; domains DAO
- A0O28_0102340 (OPB37950.1; 2716 aa, + strand): hypothetical protein. predicted role: biosynthetic; domain order PKS_KS(Iterative-KS) - PKS_AT - PP-binding - cMT - TD
- A0O28_0102350 (OPB37951.1; 461 aa, - strand): hypothetical protein. predicted role: biosynthetic, additional; domains Transferase

References: PMID 32985773

This cluster makes harziphilone, t22azaphilone, isoharziphilone-1, isoharziphilone-2 and 2 more (MIBiG BGC0002206).

Compounds
- harziphilone: SMILES C/C=C/C=C/C1=CC2=C(CO1)C(=O)[C@]([C@@H](C2)O)(C)O; database ids npatlas:NPA007394, pubchem:6451027
- t22azaphilone: SMILES C/C=C/C=C/C1=CC2=CC(=O)[C@](C(=O)C2=CO1)(C)OC(=O)[C@H](C)O; database ids pubchem:76326344
- isoharziphilone-1: SMILES O[C@@H]1[C@@](C)(O)C(C(COC(/C=C/C=C/C)=C2)=C2C1)=O
- isoharziphilone-2: SMILES O=C1[C@](C)(O)[C@@H](O)C(COC(/C=C/C=C/C)=C2)C2=C1
- compound 4: SMILES O=C1C(C)(OC(CC(C)O)=O)C(C(C(O)OC(/C=C/C=C/C)=C2)(O)C2=C1)=O
- compound 1: SMILES O=C1C(C)(OC(CC(C)O)=O)C(C(C2OC(/C=C/C=C/C)=C3)(O2)C3=C1)=O